IMP biosynthesis via de novo pathway in Burkholderia multivorans (strain ATCC 17616 / 249)

Class: Purine metabolism

Sub-pathway: 5-amino-1-(5-phospho-D-ribosyl)imidazole from N(2)-formyl-N(1)-(5-phospho-D-ribosyl)glycinamide
Step 2 of 2: Phosphoribosylformylglycinamidine cyclo-ligase, gene purM (Bmul_2624), UniProt A9AGA9, EC 6.3.3.1
  2-formamido-N(1)-(5-O-phospho-beta-D-ribosyl)acetamidine + ATP = 5-amino-1-(5-phospho-beta-D-ribosyl)imidazole + ADP + phosphate + H(+) [RHEA:23032]
  Location: Cytoplasm
  Evidence for the pathway: by sequence model

Sub-pathway: 5-formamido-1-(5-phospho-D-ribosyl)imidazole-4-carboxamide from 5-amino-1-(5-phospho-D-ribosyl)imidazole-4-carboxamide (10-formyl THF route)
Step 1 of 1: Bifunctional purine biosynthesis protein PurH, gene purH (Bmul_2693), UniProt A9AH70, EC 2.1.2.3, 3.5.4.10
  (6R)-10-formyltetrahydrofolate + 5-amino-1-(5-phospho-beta-D-ribosyl)imidazole-4-carboxamide = 5-formamido-1-(5-phospho-D-ribosyl)imidazole-4-carboxamide + (6S)-5,6,7,8-tetrahydrofolate [RHEA:22192]
  IMP + H2O = 5-formamido-1-(5-phospho-D-ribosyl)imidazole-4-carboxamide [RHEA:18445]
  Evidence for the pathway: by sequence model

Sub-pathway: IMP from 5-formamido-1-(5-phospho-D-ribosyl)imidazole-4-carboxamide
Step 1 of 1: Bifunctional purine biosynthesis protein PurH, gene purH (Bmul_2693), UniProt A9AH70, EC 2.1.2.3, 3.5.4.10
  (6R)-10-formyltetrahydrofolate + 5-amino-1-(5-phospho-beta-D-ribosyl)imidazole-4-carboxamide = 5-formamido-1-(5-phospho-D-ribosyl)imidazole-4-carboxamide + (6S)-5,6,7,8-tetrahydrofolate [RHEA:22192]
  IMP + H2O = 5-formamido-1-(5-phospho-D-ribosyl)imidazole-4-carboxamide [RHEA:18445]
  Evidence for the pathway: by sequence model
